Organism: Homo sapiens
EC: 3.1.3.78
Location: Late endosome membrane; Lysosome membrane; Multi-pass membrane protein; Multi-pass membrane protein
General function: Involved in hydrolase activity
Specific function: Catalyzes the hydrolysis of the 4-position phosphate of phosphatidylinositol 4,5-bisphosphate. Does not hydrolyze phosphatidylinositol 3,4,5-trisphosphate, phosphatidylinositol 3,4-bisphosphate, inositol 3,5-bisphosphate, inositol 3,4-bisphosphate, phosphatidylinositol 5-monophosphate, phosphatidylinositol 4-monophosphate and phosphatidylinositol 3-monophosphate.
Domains: Tmemb_55A (PF09788)

Reactions:
1-phosphatidyl-myo-inositol 4,5-bisphosphate + Water = 1-phosphatidyl-1D-myo-inositol 5-phosphate + Phosphate (experimental data)
1-phosphatidyl-1D-myo-inositol 4,5-bisphosphate + Water = 1-phosphatidyl-1D-myo-inositol 5-phosphate + Phosphate (experimental data)

Associated metabolites:
Phosphatidylinositol-3,4,5-trisphosphate; PI(16:0/16:0); PI(16:0/16:1(9Z)); PI(16:0/16:2(9Z,12Z)); PI(16:0/18:0); PI(16:0/18:1(11Z)); PI(16:0/18:1(9Z)); PI(16:0/18:2(9Z,12Z)); PI(16:0/20:0); PI(16:0/20:2(11Z,14Z)); PI(16:0/20:3(5Z,8Z,11Z)); PI(16:0/20:3(8Z,11Z,14Z)); PI(16:0/20:4(5Z,8Z,11Z,14Z)); PI(16:0/20:4(8Z,11Z,14Z,17Z)); PI(16:0/22:2(13Z,16Z)); PI(16:0/22:3(10Z,13Z,16Z)); PI(16:0/22:4(10Z,13Z,16Z,19Z)); PI(16:0/22:4(7Z,10Z,13Z,16Z)); PI(16:0/22:5(4Z,7Z,10Z,13Z,16Z)); PI(16:0/22:5(7Z,10Z,13Z,16Z,19Z)); PI(16:1(9Z)/16:0); PI(16:1(9Z)/16:1(9Z)); PI(16:1(9Z)/18:0); PI(16:1(9Z)/18:1(11Z)); PI(16:1(9Z)/18:1(9Z)); PI(16:2(9Z,12Z)/16:0); PI(16:2(9Z,12Z)/18:0); PI(16:2(9Z,12Z)/22:3(10Z,13Z,16Z)); PI(18:0/16:0); PI(18:0/16:1(9Z)); PI(18:0/16:2(9Z,12Z)); PI(18:0/18:0); PI(18:0/18:2(9Z,12Z)); PI(18:0/18:3(6Z,9Z,12Z)); PI(18:0/18:3(9Z,12Z,15Z)); PI(18:0/20:2(11Z,14Z)); PI(18:0/20:3(5Z,8Z,11Z)); PI(18:0/20:3(8Z,11Z,14Z)); PI(18:0/20:4(5Z,8Z,11Z,14Z)); PI(18:0/20:4(8Z,11Z,14Z,17Z)); PI(18:0/22:4(10Z,13Z,16Z,19Z)); PI(18:0/22:4(7Z,10Z,13Z,16Z)); PI(18:0/22:5(4Z,7Z,10Z,13Z,16Z)); PI(18:0/22:5(7Z,10Z,13Z,16Z,19Z)); PI(18:0/22:6(4Z,7Z,10Z,13Z,16Z,19Z)); PI(18:1(11Z)/16:0); PI(18:1(11Z)/16:1(9Z)); PI(18:1(11Z)/18:1(11Z)); PI(18:1(11Z)/18:1(9Z)); PI(18:1(11Z)/18:2(9Z,12Z)); PI(18:1(11Z)/18:3(6Z,9Z,12Z)); PI(18:1(11Z)/18:3(9Z,12Z,15Z)); PI(18:1(11Z)/20:1(11Z)); PI(18:1(11Z)/20:3(5Z,8Z,11Z)); PI(18:1(11Z)/20:3(8Z,11Z,14Z)); PI(18:1(11Z)/20:4(5Z,8Z,11Z,14Z)); PI(18:1(11Z)/20:4(8Z,11Z,14Z,17Z)); PI(18:1(9Z)/16:0); PI(18:1(9Z)/16:1(9Z)); PI(18:1(9Z)/18:1(11Z)); PI(18:1(9Z)/18:1(9Z)); PI(18:1(9Z)/18:2(9Z,12Z)); PI(18:1(9Z)/18:3(6Z,9Z,12Z)); PI(18:1(9Z)/18:3(9Z,12Z,15Z)); PI(18:1(9Z)/20:1(11Z)); PI(18:1(9Z)/20:3(5Z,8Z,11Z)); PI(18:1(9Z)/20:3(8Z,11Z,14Z)); PI(18:1(9Z)/20:4(5Z,8Z,11Z,14Z)); PI(18:1(9Z)/20:4(8Z,11Z,14Z,17Z)); PI(18:2(9Z,12Z)/16:0); PI(18:2(9Z,12Z)/18:0); PI(18:2(9Z,12Z)/18:1(11Z)); PI(18:2(9Z,12Z)/18:1(9Z)); PI(18:2(9Z,12Z)/18:2(9Z,12Z)); PI(18:2(9Z,12Z)/20:0); PI(18:2(9Z,12Z)/20:1(11Z)); PI(18:2(9Z,12Z)/20:2(11Z,14Z)); PI(18:2(9Z,12Z)/20:3(5Z,8Z,11Z)); PI(18:2(9Z,12Z)/20:3(8Z,11Z,14Z)); PI(18:2(9Z,12Z)/22:2(13Z,16Z)); PI(18:2(9Z,12Z)/22:3(10Z,13Z,16Z)); PI(18:3(6Z,9Z,12Z)/18:0); PI(18:3(6Z,9Z,12Z)/18:1(11Z)); PI(18:3(6Z,9Z,12Z)/18:1(9Z)); PI(18:3(6Z,9Z,12Z)/22:3(10Z,13Z,16Z)); PI(18:3(9Z,12Z,15Z)/18:0); PI(18:3(9Z,12Z,15Z)/18:1(11Z)); PI(18:3(9Z,12Z,15Z)/18:1(9Z)); PI(18:3(9Z,12Z,15Z)/22:3(10Z,13Z,16Z)); PI(20:0/16:0); PI(20:0/18:2(9Z,12Z)); PI(20:0/20:3(8Z,11Z,14Z)); PI(20:0/20:4(5Z,8Z,11Z,14Z)); PI(20:1(11Z)/18:1(11Z)); PI(20:1(11Z)/18:1(9Z)); PI(20:1(11Z)/18:2(9Z,12Z)); PI(20:1(11Z)/20:4(5Z,8Z,11Z,14Z)); PI(20:1(11Z)/20:4(8Z,11Z,14Z,17Z)); PI(20:2(11Z,14Z)/16:0); PI(20:2(11Z,14Z)/18:0); PI(20:2(11Z,14Z)/18:2(9Z,12Z)); PI(20:2(11Z,14Z)/20:2(11Z,14Z)); PI(20:3(5Z,8Z,11Z)/16:0); PI(20:3(5Z,8Z,11Z)/18:0); PI(20:3(5Z,8Z,11Z)/18:1(11Z)); PI(20:3(5Z,8Z,11Z)/18:1(9Z)); PI(20:3(5Z,8Z,11Z)/18:2(9Z,12Z)); PI(20:3(5Z,8Z,11Z)/20:3(5Z,8Z,11Z)); PI(20:3(5Z,8Z,11Z)/20:3(8Z,11Z,14Z)); PI(20:3(8Z,11Z,14Z)/16:0); PI(20:3(8Z,11Z,14Z)/18:0); PI(20:3(8Z,11Z,14Z)/18:1(11Z)); PI(20:3(8Z,11Z,14Z)/18:1(9Z)); PI(20:3(8Z,11Z,14Z)/18:2(9Z,12Z)); PI(20:3(8Z,11Z,14Z)/20:3(5Z,8Z,11Z)); PI(20:3(8Z,11Z,14Z)/20:3(8Z,11Z,14Z)); PI(20:4(5Z,8Z,11Z,14Z)/16:0); PI(20:4(5Z,8Z,11Z,14Z)/18:0); PI(20:4(5Z,8Z,11Z,14Z)/18:1(11Z)); PI(20:4(5Z,8Z,11Z,14Z)/18:1(9Z)); PI(20:4(5Z,8Z,11Z,14Z)/20:0); PI(20:4(5Z,8Z,11Z,14Z)/20:1(11Z)); PI(20:4(8Z,11Z,14Z,17Z)/16:0); PI(20:4(8Z,11Z,14Z,17Z)/18:0); PI(20:4(8Z,11Z,14Z,17Z)/18:1(11Z)); PI(20:4(8Z,11Z,14Z,17Z)/18:1(9Z)); PI(20:4(8Z,11Z,14Z,17Z)/20:0); PI(20:4(8Z,11Z,14Z,17Z)/20:1(11Z)); PI(22:2(13Z,16Z)/16:0); PI(22:2(13Z,16Z)/18:2(9Z,12Z)); PI(22:3(10Z,13Z,16Z)/16:0); PI(22:3(10Z,13Z,16Z)/16:2(9Z,12Z)); PI(22:3(10Z,13Z,16Z)/18:2(9Z,12Z)); PI(22:3(10Z,13Z,16Z)/18:3(6Z,9Z,12Z)); PI(22:3(10Z,13Z,16Z)/18:3(9Z,12Z,15Z)); PI(22:4(10Z,13Z,16Z,19Z)/16:0); PI(22:4(10Z,13Z,16Z,19Z)/18:0); PI(22:4(7Z,10Z,13Z,16Z)/16:0); PI(22:4(7Z,10Z,13Z,16Z)/18:0); PI(22:5(4Z,7Z,10Z,13Z,16Z)/16:0); PI(22:5(4Z,7Z,10Z,13Z,16Z)/18:0); PI(22:5(7Z,10Z,13Z,16Z,19Z)/16:0); PI(22:5(7Z,10Z,13Z,16Z,19Z)/18:0); PI(22:6(4Z,7Z,10Z,13Z,16Z,19Z)/18:0); PIP(16:0/22:4(10Z,13Z,16Z,19Z)); PIP(16:0/18:0); PIP(16:0/18:1(11Z)); PIP[3'](16:0/18:1(9Z)); PIP(16:0/18:2(9Z,12Z)); PIP(16:0/20:1(11Z)); PIP(16:0/20:2(11Z,14Z)); PIP(16:0/20:3(5Z,8Z,11Z)); PIP(16:0/20:3(8Z,11Z,14Z)); PIP(16:0/20:4(5Z,8Z,11Z,14Z)); PIP(16:0/20:4(8Z,11Z,14Z,17Z)); PIP(16:0/22:2(13Z,16Z)); PIP(16:0/22:4(7Z,10Z,13Z,16Z)); PIP(16:0/22:5(4Z,7Z,10Z,13Z,16Z)); PIP(16:0/22:5(7Z,10Z,13Z,16Z,19Z)); PIP(16:1(9Z)/16:1(9Z)); PIP(16:1(9Z)/18:0); PIP(16:1(9Z)/18:1(11Z)); PIP(16:1(9Z)/18:1(9Z)); PIP(16:2(9Z,12Z)/16:0); PIP(16:2(9Z,12Z)/18:0); PIP(16:2(9Z,12Z)/22:3(10Z,13Z,16Z)); PIP(18:0/16:0); PIP(18:0/16:1(9Z)); PIP(18:0/16:2(9Z,12Z)); PIP(18:0/18:1(11Z)); PIP(18:0/18:1(9Z)); PIP(18:0/18:2(9Z,12Z)); PIP(18:0/18:3(6Z,9Z,12Z)); PIP(18:0/18:3(9Z,12Z,15Z)); PIP(18:0/20:3(5Z,8Z,11Z)); PIP(18:0/20:3(8Z,11Z,14Z)); PIP(18:0/20:4(5Z,8Z,11Z,14Z)); PIP(18:0/20:4(8Z,11Z,14Z,17Z)); PIP(18:1(11Z)/16:0); PIP(18:1(11Z)/16:1(9Z)); PIP(18:1(11Z)/18:0); PIP(18:1(11Z)/18:1(11Z)); PIP(18:1(11Z)/18:1(9Z)); PIP(18:1(11Z)/18:2(9Z,12Z)); PIP(18:1(11Z)/18:3(6Z,9Z,12Z)); PIP(18:1(11Z)/20:3(5Z,8Z,11Z)); PIP(18:1(11Z)/20:3(8Z,11Z,14Z)); PIP(18:1(11Z)/20:4(5Z,8Z,11Z,14Z)); PIP(18:1(11Z)/20:4(8Z,11Z,14Z,17Z)); PIP(18:1(15Z)/20:1(11Z)); PIP(18:1(9Z)/16:0); PIP(18:1(9Z)/16:1(9Z)); PIP(18:1(9Z)/18:0); PIP(18:1(9Z)/18:1(11Z)); PIP(18:1(9Z)/18:1(9Z)); PIP(18:1(9Z)/18:2(9Z,12Z)); PIP(18:1(9Z)/20:1(11Z)); PIP(18:1(9Z)/20:3(5Z,8Z,11Z)); PIP(18:1(9Z)/20:3(8Z,11Z,14Z)); PIP(18:1(9Z)/20:4(5Z,8Z,11Z,14Z)); PIP(18:1(9Z)/20:4(8Z,11Z,14Z,17Z)); PIP(18:1(9Z)/18:3(6Z,9Z,12Z)); PIP(18:2(9Z,12Z)/16:0); PIP(18:2(9Z,12Z)/18:0); PIP(18:2(9Z,12Z)/18:1(11Z)); PIP(18:2(9Z,12Z)/18:1(9Z)); PIP(18:2(9Z,12Z)/18:2(9Z,12Z)); PIP(18:2(9Z,12Z)/20:0); PIP(18:2(9Z,12Z)/20:1(11Z)); PIP(18:2(9Z,12Z)/20:2(11Z,14Z)); PIP(18:2(9Z,12Z)/20:3(5Z,8Z,11Z)); PIP(18:2(9Z,12Z)/20:3(8Z,11Z,14Z)); PIP(18:3(6Z,9Z,12Z)/18:0); PIP(18:3(6Z,9Z,12Z)/18:1(11Z)); PIP(18:3(6Z,9Z,12Z)/18:1(9Z)); PIP(18:3(9Z,12Z,15Z)/18:0); PIP(20:0/18:2(9Z,12Z)); PIP(20:1(11Z)/16:0); PIP(20:1(11Z)/18:1(11Z)); PIP(20:1(11Z)/18:1(9Z)); PIP(20:1(11Z)/18:2(9Z,12Z)); PIP(20:2(11Z,14Z)/18:0); PIP(20:2(11Z,14Z)/16:0); PIP(20:2(11Z,14Z)/18:2(9Z,12Z)); PIP(20:3(5Z,8Z,11Z)/16:0); PIP(20:3(5Z,8Z,11Z)/18:0); PIP(20:3(5Z,8Z,11Z)/18:1(11Z)); PIP(20:3(5Z,8Z,11Z)/18:1(9Z)); PIP(20:3(5Z,8Z,11Z)/18:2(9Z,12Z)); PIP(20:3(8Z,11Z,14Z)/16:0); PIP(20:3(8Z,11Z,14Z)/18:0); PIP(20:3(8Z,11Z,14Z)/18:1(11Z)); PIP(20:3(8Z,11Z,14Z)/18:1(9Z)); PIP(20:3(8Z,11Z,14Z)/18:2(9Z,12Z)); PIP(20:4(5Z,8Z,11Z,14Z)/16:0); PIP(20:4(5Z,8Z,11Z,14Z)/18:0); PIP(20:4(5Z,8Z,11Z,14Z)/18:1(11Z)); PIP(20:4(5Z,8Z,11Z,14Z)/18:1(9Z)); PIP(20:4(8Z,11Z,14Z,17Z)/16:0); PIP(20:4(8Z,11Z,14Z,17Z)/18:0); PIP(20:4(8Z,11Z,14Z,17Z)/18:1(11Z)); PIP(20:4(8Z,11Z,14Z,17Z)/18:1(9Z)); PIP(22:2(13Z,16Z)/16:0); PIP(22:3(10Z,13Z,16Z)/16:2(9Z,12Z)); PIP(22:4(10Z,13Z,16Z,19Z)/16:0); PIP(22:4(7Z,10Z,13Z,16Z)/16:0); PIP(22:5(4Z,7Z,10Z,13Z,16Z)/16:0); PIP(22:5(7Z,10Z,13Z,16Z,19Z)/16:0); PIP2(16:0/16:0); PIP2(16:0/16:1(9Z)); PIP2(16:0/16:2(9Z,12Z)); PIP2(16:0/18:0); PIP2(16:0/18:1(11Z)); PIP2(16:0/18:1(9Z)); PIP2(16:0/18:2(9Z,12Z)); PIP2(16:0/20:1(11Z)); PIP2(16:0/20:2(11Z,14Z)); PIP2(16:0/20:3(5Z,8Z,11Z)); PIP2(16:0/20:3(8Z,11Z,14Z)); PIP2(16:0/20:4(5Z,8Z,11Z,14Z)); PIP2(16:0/20:4(8Z,11Z,14Z,17Z)); PIP2(16:0/22:2(13Z,16Z)); PIP2(16:0/22:3(10Z,13Z,16Z)); PIP2(16:0/22:4(10Z,13Z,16Z,19Z)); PIP2(16:0/22:4(7Z,10Z,13Z,16Z)); PIP2(16:0/22:5(4Z,7Z,10Z,13Z,16Z)); PIP2(16:0/22:5(7Z,10Z,13Z,16Z,19Z)); PIP2(16:1(9Z)/16:0); PIP2(16:1(9Z)/16:1(9Z)); PIP2(16:1(9Z)/18:0); PIP2(16:1(9Z)/18:1(11Z)); PIP2(16:1(9Z)/18:1(9Z)); PIP2(16:2(9Z,12Z)/16:0); PIP2(16:2(9Z,12Z)/18:0); PIP2(16:2(9Z,12Z)/22:3(10Z,13Z,16Z)); PIP2(18:0/16:0); PIP2(18:0/16:1(9Z)); PIP2(18:0/16:2(9Z,12Z)); PIP2(18:0/18:1(11Z)); PIP2(18:0/18:1(9Z)); PIP2(18:0/18:2(9Z,12Z)); PIP2(18:0/18:3(6Z,9Z,12Z)); PIP2(18:0/18:3(9Z,12Z,15Z)); PIP2(18:0/20:2(11Z,14Z)); PIP2(18:0/20:3(5Z,8Z,11Z)); PIP2(18:0/20:3(8Z,11Z,14Z)); PIP2(18:0/20:4(5Z,8Z,11Z,14Z)); PIP2(18:0/20:4(8Z,11Z,14Z,17Z)); PIP2(18:1(11Z)/16:0); PIP2(18:1(11Z)/16:1(9Z)); PIP2(18:1(11Z)/18:0); PIP2(18:1(11Z)/18:1(11Z)); PIP2(18:1(11Z)/18:1(9Z)); PIP2(18:1(11Z)/18:2(9Z,12Z)); PIP2(18:1(11Z)/18:3(6Z,9Z,12Z)); PIP2(18:1(11Z)/18:3(9Z,12Z,15Z)); PIP2(18:1(11Z)/20:1(11Z)); PIP2(18:1(11Z)/20:3(5Z,8Z,11Z)); PIP2(18:1(11Z)/20:3(8Z,11Z,14Z)); PIP2(18:1(11Z)/20:4(5Z,8Z,11Z,14Z)); PIP2(18:1(11Z)/20:4(8Z,11Z,14Z,17Z)); PIP2(18:1(9Z)/16:0); PIP2(18:1(9Z)/16:1(9Z)); PIP2(18:1(9Z)/18:0); PIP2(18:1(9Z)/18:1(11Z)); PIP2(18:1(9Z)/18:1(9Z)); PIP2(18:1(9Z)/18:2(9Z,12Z)); PIP2(18:1(9Z)/18:3(6Z,9Z,12Z)); PIP2(18:1(9Z)/18:3(9Z,12Z,15Z)); PIP2(18:1(9Z)/20:1(11Z)); PIP2(18:1(9Z)/20:3(5Z,8Z,11Z)); PIP2(18:1(9Z)/20:3(8Z,11Z,14Z)); PIP2(18:1(9Z)/20:4(5Z,8Z,11Z,14Z)); PIP2(18:1(9Z)/20:4(8Z,11Z,14Z,17Z)); PIP2(18:2(9Z,12Z)/16:0); PIP2(18:2(9Z,12Z)/18:0); PIP2(18:2(9Z,12Z)/18:1(11Z)); PIP2(18:2(9Z,12Z)/18:1(9Z)); PIP2(18:2(9Z,12Z)/18:2(9Z,12Z)); PIP2(18:2(9Z,12Z)/20:0); PIP2(18:2(9Z,12Z)/20:1(11Z)); PIP2(18:2(9Z,12Z)/20:2(11Z,14Z)); PIP2(18:2(9Z,12Z)/20:3(5Z,8Z,11Z)); PIP2(18:2(9Z,12Z)/20:3(8Z,11Z,14Z)); PIP2(18:3(6Z,9Z,12Z)/18:0); PIP2(18:3(6Z,9Z,12Z)/18:1(11Z)); PIP2(18:3(6Z,9Z,12Z)/18:1(9Z)); PIP2(18:3(9Z,12Z,15Z)/18:0); PIP2(18:3(9Z,12Z,15Z)/18:1(11Z)); PIP2(18:3(9Z,12Z,15Z)/18:1(9Z)); PIP2(20:0/18:2(9Z,12Z)); PIP2(20:1(11Z)/16:0); PIP2(20:1(11Z)/18:1(11Z)); PIP2(20:1(11Z)/18:1(9Z)); PIP2(20:1(11Z)/18:2(9Z,12Z)); PIP2(20:2(11Z,14Z)/16:0); PIP2(20:2(11Z,14Z)/18:0); PIP2(20:2(11Z,14Z)/18:2(9Z,12Z)); PIP2(20:3(5Z,8Z,11Z)/16:0); PIP2(20:3(5Z,8Z,11Z)/18:0); PIP2(20:3(5Z,8Z,11Z)/18:1(11Z)); PIP2(20:3(5Z,8Z,11Z)/18:1(9Z)); PIP2(20:3(5Z,8Z,11Z)/18:2(9Z,12Z)); PIP2(20:3(8Z,11Z,14Z)/16:0); PIP2(20:3(8Z,11Z,14Z)/18:0); PIP2(20:3(8Z,11Z,14Z)/18:1(11Z)); PIP2(20:3(8Z,11Z,14Z)/18:1(9Z)); PIP2(20:3(8Z,11Z,14Z)/18:2(9Z,12Z)); PIP2(20:4(5Z,8Z,11Z,14Z)/16:0); PIP2(20:4(5Z,8Z,11Z,14Z)/18:0); PIP2(20:4(5Z,8Z,11Z,14Z)/18:1(11Z)); PIP2(20:4(5Z,8Z,11Z,14Z)/18:1(9Z)); PIP2(20:4(8Z,11Z,14Z,17Z)/16:0); PIP2(20:4(8Z,11Z,14Z,17Z)/18:0); PIP2(20:4(8Z,11Z,14Z,17Z)/18:1(11Z)); PIP2(20:4(8Z,11Z,14Z,17Z)/18:1(9Z)); PIP2(22:2(13Z,16Z)/16:0); PIP2(22:3(10Z,13Z,16Z)/16:0); PIP2(22:3(10Z,13Z,16Z)/16:2(9Z,12Z)); PIP2(22:4(10Z,13Z,16Z,19Z)/16:0); PIP2(22:4(7Z,10Z,13Z,16Z)/16:0); PIP2(22:5(4Z,7Z,10Z,13Z,16Z)/16:0); PIP2(22:5(7Z,10Z,13Z,16Z,19Z)/16:0); PIP3(16:0/16:0); PIP3(16:0/16:1(9Z)); PIP3(16:0/18:1(11Z)); PIP3(16:0/18:1(9Z)); PIP3(18:0/16:1(9Z)); PIP3(18:0/18:1(11Z)); PIP3(18:0/18:1(9Z)); PIP3(18:1(11Z)/18:1(11Z)); PIP3(18:1(11Z)/18:1(9Z)); PIP3(18:1(11Z)/20:3(5Z,8Z,11Z)); PIP3(18:1(11Z)/20:3(8Z,11Z,14Z)); PIP3(18:1(9Z)/18:1(11Z)); PIP3(18:1(9Z)/18:1(9Z)); PIP3(18:1(9Z)/20:3(5Z,8Z,11Z)); PIP3(18:1(9Z)/20:3(8Z,11Z,14Z)); PIP3(18:2(9Z,12Z)/20:1(11Z)); Water; Phosphate; phosphatidylinositol-4-phosphate; Phosphatidylinositol 3,4,5-trisphosphate

Gene Ontology:
Cellular component: integral to membrane; late endosome membrane; lysosomal membrane
Molecular function: hydrolase activity

References:
PMID 14702039, PMID 15489334, PMID 18669648, PMID 17974005, PMID 16365287

Protein: Transmembrane protein 55B (gene TMEM55B, UniProt Q86T03, HMDBP07345, locus 14q11.2); also called PtdIns-4,5-P2 4-Ptase I, Type I phosphatidylinositol 4,5-bisphosphate 4-phosphatase